Organism: Saccharomyces cerevisiae S288C
Source: Saccharomyces Genome Database

Targets (11):
- YCR013C: microarray RNA expression level
- MUS81 (YDR386W), Mus81p: microarray RNA expression level
- HSP12 (YFL014W), lipid-binding protein HSP12: microarray RNA expression level
- LOC1 (YFR001W), Loc1p: microarray RNA expression level
- AIM17 (YHL021C), Aim17p: microarray RNA expression level
- GND1 (YHR183W), phosphogluconate dehydrogenase (decarboxylating) GND1: microarray RNA expression level
- ILV5 (YLR355C), ketol-acid reductoisomerase: microarray RNA expression level
- HXT2 (YMR011W), hexose transporter HXT2: microarray RNA expression level
- JJJ1 (YNL227C), Jjj1p: microarray RNA expression level
- MTR10 (YOR160W), mRNA transport regulator MTR10: microarray RNA expression level
- WTM1 (YOR230W), transcriptional modulator: microarray RNA expression level

Regulator: HAL9
Regulator gene: YOL089C, Hal9p
